Possible Homo sapiens genes, matched automatically to the figure's text: NLRP3, SUGT1, TRIP6, RIPK2

Caption: NLR family CARD domain-containing protein 4 (NLRC), NACHT, LRR and PYD domains-containing protein 3 (NLRP3), suppressor of G2 allele of SKP1 (SUGT1), receptor-interacting serine/threonine-protein kinase 2 (RIPK2), mitogen-activated protein kinase kinase kinase 7 (TAK), TAK1-binding protein 1 (TAB), c-Jun N-terminal kinase (JNK), mitogen-activated protein kinase 1 or 3 (ERK), p38 MAP kinase (p38), inhibitor of nuclear factor kappa-B kinase subunit gamma (IKKγ), inhibitor of nuclear factor kappa-B kinase subunit alpha (IKKα), nuclear factor kappa beta (Nfκβ), TNF receptor-associated factor 6 (TRAF), Caspase (CASP), baculoviral IAP repeat-containing protein (BIRC), tumor necrosis factor alpha-induced protein 3 (A20).
Paper: RNA-Seq of the Caribbean reef-building coral Orbicella faveolata (Scleractinia-Merulinidae) under bleaching and disease stress expands models of coral innate immunity. David A. Anderson, et al. PeerJ. 2016;4:e1616. PMC4768675, Figure 7
Pathway figure: RNA-Seq of the Caribbean reef-building coral Orbicella faveolata (Scleractinia-Merulinidae) under bleaching and disease stress expands models of coral innate immunity
